Organism: Saccharomyces cerevisiae S288C
EC: 2.3.1.225
Location: Endoplasmic reticulum membrane; Multi-pass membrane protein
General function: Involved in protein-cysteine S-palmitoleyltransferase a
Specific function: Palmitoyltransferase that targets several endosomal SNAREs. Palmitoylates the SNAREs SNC1, SNC2, SYN8 and TLG1, at cysteine residues close to the cytoplasmic end of their transmembrane domain. May have a role in the cellular quality control of transmembrane domain-containing proteins

## Reactions
P31377 + Palmityl-CoA <=> P31377
Palmityl-CoA + P31109 <=> P31109
Palmityl-CoA + Q03322 <=> Q03322

## Gene Ontology
Function: binding; ion binding; cation binding; metal ion binding; transition metal ion binding; zinc ion binding

## References
PMID 9169867, PMID 17322287, PMID 15973437, PMID 16847258

Protein: Palmitoyltransferase SWF1 (SWF1, YDR126W, UniProt Q04629); also called Spore wall formation protein 1